A biochemical reaction

[Equation]
D-Aldose + NAD+ <=> D-Aldonolactone + NADH + H+

[Compounds]
  NAD+ (C00003, C21H28N7O14P2)
  NADH (C00004, C21H29N7O14P2)
  H+ (C00080, H)
  D-Aldose (C00737, C6H12O6)
  D-Aldonolactone (C16830)

[Substrate-product pairs]
  NAD+ / NADH (RC00001)

The reaction described above: D-aldose:NAD+ 1-oxidoreductase
KEGG reaction R02847

[Enzymes]
  aldose 1-dehydrogenase (NAD+) (EC 1.1.1.121)

[Comment]
  general reaction (see R00300, R01429 and R08544)

[Cross-references]
  RHEA: 15920
